One subsystem of Published model iRS1563, a genome-scale metabolic model of Zea mays: 6 reactions and 7 genes.
The model file names no subsystems; reactions are grouped by the subsystem or pathway that their identifiers have in BiGG, VMH, KEGG or MetaCyc, so a group may be only a fragment of its pathway.

1. rxn07547
   8 Ononin ⇌ 11 H+ + 11 Formononetin  (plastid)
   Genes: GRMZM2G052989

2. UDP-glucose:isoflavone 7-O-beta-D-glucosyltransferase
   UDP-glucose + (-)-Medicarpin → UDP + H+ + (-)-Medicocarpin  (cytoplasm)

3. UDP-glucose:isoflavone 7-O-beta-D-glucosyltransferase
   UDP-glucose + (-)-Maackiain ⇌ UDP + H+ + Trifolirhizin  (cytoplasm)
   Genes: LOC100283690 and AC233850.1_FG006 and LOC100282595

4. malonyl-CoA:pterocarpan-7-O-beta-D-glucoside 6"-O-malonyltransferase
   Malonyl-CoA + Trifolirhizin ⇌ CoA + (-)-Maackiain-3-O-glucosyl-6''-O-malonate  (cytoplasm)
   Genes: LOC100191875

5. UDP-glucose:isoflavone 7-O-beta-D-glucosyltransferase
   UDP-glucose + Formononetin ⇌ UDP + Ononin  (cytoplasm)
   Genes: (LOC100283690 and AC233850.1_FG006 and LOC100282595) or (LOC103635158 and LOC100384248)

6. rxn07547
   8 Ononin ⇌ 11 H+ + 11 Formononetin  (cytoplasm)

Genes: LOC100283690, AC233850.1_FG006, LOC100282595, LOC103635158, LOC100384248, GRMZM2G052989, LOC100191875

Subsystem: Isoflavonoid biosynthesis